Disturbed, radial glia cell alignment and migration
Key event 2112, AOP-Wiki

Level of organisation: Cellular

Part of:
- Binding to the extracellular protein laminin leading to decreased cognitive function (AOP 486, as key event)